A compound

Properties:
Formula: C12H16O3
Exact mass: 208.1099
Mol weight: 208.25

Classification:
Phytochemical compounds > Phenylpropanoids > Monolignols > Others

This compound is Elemicin.
KEGG compound C10451

Cross-references:
CAS: 487-11-6
PubChem: 12634
ChEBI: 4771
KNApSAcK: C00002739
J-GLOBAL: J6.017H
